ptpro (ZFIN:ZDB-GENE-070424-54)
GO-CAM causal activity model. Organism: Danio rerio.

Annotated activities:
- ptpro acts causally upstream of or within regulation of fibroblast growth factor receptor signaling pathway [mutant phenotype: PMID 23361036]
- ptpro acts causally upstream of or within central nervous system development [mutant phenotype: PMID 23361036]
- ptpro acts causally upstream of or within cerebellum morphogenesis [mutant phenotype: PMID 23361036]